Pyrimidine metabolism; rn00720 Carbon fixation pathways in prokaryotes; rn01100 Metabolic pathways; rn01120 Microbial metabolism in diverse environments; rn01200 Carbon metabolism in Acinetobacter baumannii ATCC 19606 = CIP 70.34 = JCM 6841
Subsystem of Curated model of A. baumannii ATCC 19606 (BioModels MODEL2406250008), a genome-scale metabolic model of Acinetobacter baumannii ATCC 19606 = CIP 70.34 = JCM 6841. It holds 1 reaction and 1 gene.

- NADP+ + 3-Hydroxypropanoate ⇌ NADPH + H+ + 3-Oxopropanoate in the cytoplasm. 3-hydroxypropionate:NADP+ oxidoreductase (EC 1.1.1.298, 1.1.1.-), encoded by PROKKA_02055.